ADAMTS13 (Homo sapiens): relations recorded in Comparative Toxicogenomics Database
Pathway Commons computed the links between genes from records about chemicals. Many just mean that two genes share a chemical or a treatment in the cited papers.

ADAMTS13 has its state changed by CXCL8 [PMID 25435355, 28238931]; HSPA1A [PMID 25435355, 31730894].
ADAMTS13 is affected by acrylamide [PMID 32763439]; aflatoxin B1 [PMID 22100608, 30157460]; benzo[a]pyrene [PMID 25435355, 25690898]; benzo[e]pyrene [PMID 30157460]; cisplatin [PMID 20705681, 27392435]; methapyrilene [PMID 30157460]; paclitaxel [PMID 20705681]; silicon dioxide [PMID 25895662]; toluene [PMID 26717081].